NCOA6-RARA complex
Homo sapiens, CORUM

Formation of the NCOA6-RARA complex is greatly enhanced by its cognate ligand 9-cis-retinoic acid.

Synonyms: NRC-RARA complex
Functions: nucleus; positive regulation of DNA-templated transcription; cellular response to retinoic acid
Drugs: Using CAT reporter gene experiments in HeLa cells, it was shown that 9-cis-retinoic acid increases the activity of the NCOA6-RARA complex (PMID: 10866662). In contrast to the NCOA6-RARA complex, activation of the NCOA6-RARA complex is only low.
Cell line: in vitro
Purification: two hybrid
Reference: PMID 10866662

Subunits (2):
- NCOA6 (nuclear receptor coactivator 6): Nuclear receptor coactivator 6
- RARA (retinoic acid receptor alpha): Retinoic acid receptor alpha
